Organism: Homo sapiens

Regulation collected from pathway and interaction resources:
1. ZBTB16 (Zinc finger and BTB domain-containing protein 16) acts on [this gene product] [SPIKE; PMID 18000064]
2. EP300 (Histone acetyltransferase p300) induces transcription of [this gene product] [TRRUST; PMID 18000064]
3. FOSB+JUN complex induces transcription of [this gene product] [ExTRI, NTNU.Curated; PMID 7556883]
4. FOSB+JUNB complex induces transcription of [this gene product] [ExTRI, NTNU.Curated; PMID 7556883]
5. FOSB+JUND complex induces transcription of [this gene product] [ExTRI, NTNU.Curated; PMID 7556883]
6. FOSL1+JUN complex induces transcription of [this gene product] [ExTRI, NTNU.Curated; PMID 7556883]
7. FOSL1+JUNB complex induces transcription of [this gene product] [ExTRI, NTNU.Curated; PMID 7556883]
8. FOSL1+JUND complex induces transcription of [this gene product] [ExTRI, NTNU.Curated; PMID 7556883]
9. FOSL2+JUN complex induces transcription of [this gene product] [ExTRI, NTNU.Curated; PMID 7556883]
10. FOSL2+JUNB complex induces transcription of [this gene product] [ExTRI, NTNU.Curated; PMID 7556883]
11. FOSL2+JUND complex induces transcription of [this gene product] [ExTRI, NTNU.Curated; PMID 7556883]
12. FOS+JUN complex induces transcription of [this gene product] [ExTRI, NTNU.Curated; PMID 7556883]
13. FOS+JUNB complex induces transcription of [this gene product] [ExTRI, NTNU.Curated; PMID 7556883]
14. FOS+JUND complex induces transcription of [this gene product] [ExTRI, NTNU.Curated; PMID 7556883]
15. HES1 (Transcription factor HES-1) induces transcription of [this gene product] [GOA; PMID 19609448]
16. JUN complex induces transcription of [this gene product] [ExTRI, NTNU.Curated; PMID 7556883]
17. JUN (Transcription factor Jun) induces transcription of [this gene product] [NTNU.Curated; PMID 7556883]
18. JUNB complex induces transcription of [this gene product] [ExTRI, NTNU.Curated; PMID 7556883]
19. JUNB+JUND complex induces transcription of [this gene product] [ExTRI, NTNU.Curated; PMID 7556883]
20. JUND complex induces transcription of [this gene product] [ExTRI, NTNU.Curated; PMID 7556883]
21. JUN+JUNB complex induces transcription of [this gene product] [ExTRI, NTNU.Curated; PMID 7556883]
22. JUN+JUND complex induces transcription of [this gene product] [ExTRI, NTNU.Curated; PMID 7556883]
23. RARA (Retinoic acid receptor alpha) induces transcription of [this gene product] [TRRUST, DoRothEA confidence D; PMID 18000064]
24. TP63 (Tumor protein 63) induces transcription of [this gene product] [HTRI, HTRIdb, DoRothEA confidence D; PMID 17521434]
25. ZBTB16 (Zinc finger and BTB domain-containing protein 16) induces transcription of [this gene product] [ExTRI, TRRUST, DoRothEA confidence D; PMID 18000064]
26. Binding partners, no direction known: MPP3 [HPRD, SPIKE; PMID 16169070]

Intercellular roles and location: intracellular, receptor

Target: CRABP1
Identifier: P29762
Protein name: Cellular retinoic acid-binding protein 1